Network: Hydrolysis of lactosylceramide
KEGG network element N00640, Homo sapiens
Type: Reference

Definition
LacCer -- GLB1 -> GlcCer -- GBA -> Ceramide

Steps
1. LacCer (Lactosylceramide) is converted or moved to GlcCer (Glucosylceramide) by GLB1.
2. GlcCer is converted or moved to Ceramide (N-Acylsphingosine) by GBA (GBA1, GBA2).

Metabolites
  Lactosylceramide (G00092)
  Glucosylceramide (G10238)
  Ceramide (C00195)

Genes
  GLB1; galactosidase beta 1 (GeneID 2720)
  GBA; glucosylceramidase beta (GeneID 2629)
  GBA2; glucosylceramidase beta 2 (GeneID 57704)

Network maps
  Sphingolipid degradation (nt06014)

Pathways
  Sphingolipid metabolism (hsa00600)
